A compound

## Properties
  Formula: C18H17NO5
  Exact mass: 327.1107
  Mol weight: 327.33

The compound described above: Terrestriamide
KEGG compound C17839

## Cross-references
  PubChem: 163311845
  KNApSAcK: C00041207
